# NRF1 (nuclear respiratory factor 1)

Organism: Homo sapiens
Source: CollecTRI
Content: signed transcription factor to target gene interactions collected from curated and text-mined resources

Activated targets (22):
- SPAST (spastin): NTNU curated, SIGNOR, TRRUST; PMID 22574173
- CXCR4 (C-X-C motif chemokine receptor 4): ExTRI, GEREDB, TRRUST; PMID 10381170, 20068066
- IL1RN (interleukin 1 receptor antagonist): CytReg; PMID 21454555
- ADIPOQ (adiponectin, C1Q and collagen domain containing): GEREDB; PMID 17827403
- PRDX3 (peroxiredoxin 3): ExTRI, TRRUST; PMID 21051700
- UCP1 (uncoupling protein 1): GEREDB; PMID 17397829
- FXR2 (FMR1 autosomal homolog 2): TRRUST; PMID 16886907
- TBXAS1 (thromboxane A synthase 1): ExTRI, NTNU curated; PMID 14565864
- CIDEA (cell death inducing DFFA like effector a): GEREDB; PMID 18794372
- FMR1 (fragile X messenger ribonucleoprotein 1): DoRothEA-A, ExTRI, HTRI, SIGNOR, TRRUST; PMID 11058604, 15175277, 16500891, 16886907, 18782566, 24250222, 9302255, 9328468
- PRDX5 (peroxiredoxin 5): ExTRI, TRRUST; PMID 21051700
- ENOX1 (ecto-NOX disulfide-thiol exchanger 1): ExTRI, NTNU curated, SIGNOR; PMID 23939472
- CYCS (cytochrome c, somatic): ExTRI, NTNU curated; PMID 12533512, 16908542, 17099248, 17273866, 2166701, 24250222
- SLC46A1 (solute carrier family 46 member 1): ExTRI, SIGNOR, TRRUST; PMID 20724482
- TNF (tumor necrosis factor): CytReg, ExTRI; PMID 9580677, 9826775
- CAPNS1 (calpain small subunit 1): ExTRI, TRRUST; PMID 18234454
- TFB2M (transcription factor B2, mitochondrial): ExTRI, SIGNOR; PMID 15684387
- IDE (insulin degrading enzyme): ExTRI, TRRUST; PMID 22870279
- E2F1 (E2F transcription factor 1): ExTRI, NTNU curated; PMID 10634932
- VSNL1 (visinin like 1): ExTRI, GOA; PMID 19674972
- MT2A (metallothionein 2A): ExTRI, NTNU curated; PMID 18826952
- MT1A (metallothionein 1A): ExTRI, NTNU curated; PMID 18826952, 24462598

Repressed targets (4):
- BRK1 (BRICK1 subunit of SCAR/WAVE actin nucleating complex): ExTRI, SIGNOR; PMID 23939472
- SLC7A11 (solute carrier family 7 member 11): ExTRI, NTNU curated; PMID 25092871
- ACACB (acetyl-CoA carboxylase beta): ExTRI, GEREDB; PMID 20599696
- COX17 (cytochrome c oxidase copper chaperone COX17): ExTRI, GEREDB; PMID 11997103

Targets with no sign in the literature, counted as activated by default (65):
- ACACA (acetyl-CoA carboxylase alpha): ExTRI; PMID 20599696
- ACKR3 (atypical chemokine receptor 3): ExTRI; PMID 20068066
- ALAS2 (5'-aminolevulinate synthase 2): ExTRI; PMID 8093450
- AR (androgen receptor): ExTRI; PMID 24466341
- ATP1A1 (ATPase Na+/K+ transporting subunit alpha 1): ExTRI; PMID 23048038
- ATP1A3 (ATPase Na+/K+ transporting subunit alpha 3): ExTRI; PMID 23048038
- ATP1B1 (ATPase Na+/K+ transporting subunit beta 1): ExTRI; PMID 23048038
- AVPR2 (arginine vasopressin receptor 2): ExTRI; PMID 18048642
- CD47 (CD47 molecule): ExTRI, NTNU curated; PMID 14747477, 15992771, 24250222
- COX6A1 (cytochrome c oxidase subunit 6A1): ExTRI, GEREDB, TRRUST; PMID 10773445, 15276212
- CPOX (coproporphyrinogen oxidase): ExTRI; PMID 19144849, 19166514, 19615412, 23871830, 9092564
- DSPP (dentin sialophosphoprotein): ExTRI; PMID 15308669
- E2F6 (E2F transcription factor 6): ExTRI; PMID 15257658
- EIF2S1 (eukaryotic translation initiation factor 2 subunit alpha): ExTRI, NTNU curated; PMID 24250222
- EIF2S2 (eukaryotic translation initiation factor 2 subunit beta): ExTRI, NTNU curated; PMID 24250222
- EIF5B (eukaryotic translation initiation factor 5B): ExTRI, NTNU curated; PMID 10634932
- ESR1 (estrogen receptor 1): ExTRI; PMID 21233487
- FBXW7 (F-box and WD repeat domain containing 7): ExTRI; PMID 21953459, 23623971
- GALNT3 (polypeptide N-acetylgalactosaminyltransferase 3): TRRUST; PMID 10626815
- GCLC (glutamate-cysteine ligase catalytic subunit): ExTRI, GEREDB; PMID 11342101, 15988009
- GRIA2 (glutamate ionotropic receptor AMPA type subunit 2): ExTRI; PMID 19166514, 24576410, 9712644
- GRIN1 (glutamate ionotropic receptor NMDA type subunit 1): ExTRI; PMID 19144849
- GRIN2A (glutamate ionotropic receptor NMDA type subunit 2A): ExTRI; PMID 19144849
- GRIN2C (glutamate ionotropic receptor NMDA type subunit 2C): ExTRI, NTNU curated; PMID 19144849
- GRIN3A (glutamate ionotropic receptor NMDA type subunit 3A): ExTRI; PMID 19144849
- GSS (glutathione synthetase): ExTRI; PMID 10601325, 15890065
- HPCAL1 (hippocalcin like 1): ExTRI; PMID 19674972
- HPCAL4 (hippocalcin like 4): ExTRI; PMID 19674972
- IAPP (islet amyloid polypeptide): ExTRI; PMID 14747477, 15992771
- INS (insulin): ExTRI; PMID 21376232
- IRF3 (interferon regulatory factor 3): ExTRI, NTNU curated; PMID 22464952
- KIF17 (kinesin family member 17): ExTRI, NTNU curated; PMID 21172391
- KIF1A (kinesin family member 1A): ExTRI; PMID 21172391
- KITLG (KIT ligand): ExTRI; PMID 23623971
- LPIN1 (lipin 1): ExTRI; PMID 22586274
- NFE2 (nuclear factor, erythroid 2): ExTRI; PMID 10601325, 8248256
- NFE2L1 (NFE2 like bZIP transcription factor 1): ExTRI; PMID 11342101
- NOS1 (nitric oxide synthase 1): ExTRI, NTNU curated; PMID 19615412
- NOS2 (nitric oxide synthase 2): ExTRI; PMID 19615412
- NOS3 (nitric oxide synthase 3): ExTRI; PMID 19615412
- NQO1 (NAD(P)H quinone dehydrogenase 1): ExTRI, TRRUST; PMID 11035254, 8962164
- NR3C1 (nuclear receptor subfamily 3 group C member 1): ExTRI; PMID 22491064
- NR4A3 (nuclear receptor subfamily 4 group A member 3): ExTRI; PMID 21803736
- NRF1 (nuclear respiratory factor 1): ExTRI; PMID 11342101, 17510056, 18048642, 20587593, 24875355
- NRIP1 (nuclear receptor interacting protein 1): ExTRI; PMID 18794372
- POLG (DNA polymerase gamma, catalytic subunit): ExTRI; PMID 18335064
- PPARGC1B (PPARG coactivator 1 beta): ExTRI; PMID 17360356, 20561910, 21054343, 22586274
- PRDX4 (peroxiredoxin 4): ExTRI; PMID 21051700
- PRKAA1 (protein kinase AMP-activated catalytic subunit alpha 1): ExTRI; PMID 20599696
- PVR (PVR cell adhesion molecule): ExTRI; PMID 10777530
- RETREG3 (reticulophagy regulator family member 3): ExTRI; PMID 23939472
- RNF123 (ring finger protein 123): ExTRI; PMID 23623971
- SDHB (succinate dehydrogenase complex iron sulfur subunit B): TRRUST; PMID 9492280
- SIRT1 (sirtuin 1): ExTRI; PMID 20816089
- SIRT6 (sirtuin 6): ExTRI; PMID 20816089
- SLC25A5 (solute carrier family 25 member 5): ExTRI; PMID 10634932
- SLC2A4 (solute carrier family 2 member 4): ExTRI, GEREDB; PMID 12958173, 18222924
- SLC31A1 (solute carrier family 31 member 1): ExTRI; PMID 24462598
- SNRPN (small nuclear ribonucleoprotein polypeptide N): ExTRI, TRRUST; PMID 16116039
- SP7 (Sp7 transcription factor): ExTRI; PMID 17510056
- SYN1 (synapsin I): ExTRI; PMID 19301426
- TFAM (transcription factor A, mitochondrial): ExTRI; PMID 14715254, 16230352, 17179207, 18048642, 21784897, 24875355, 8108407
- TNFRSF11A (TNF receptor superfamily member 11a): ExTRI; PMID 10634932
- TOMM34 (translocase of outer mitochondrial membrane 34): ExTRI, TRRUST; PMID 18364745, 24250222
- USO1 (USO1 vesicle transport factor): ExTRI; PMID 14522081
